Organism: Thermacetogenium phaeum (strain ATCC BAA-254 / DSM 26808 / PB)

Sub-pathway: L-valine from pyruvate
Step 2 of 4: Ketol-acid reductoisomerase (NAD(+)), gene ilvC (Tph_c19850), UniProt K4LVZ1, EC 1.1.1.382
  (2R)-2,3-dihydroxy-3-methylbutanoate + NAD(+) = (2S)-2-acetolactate + NADH + H(+) [RHEA:30627] PMID:25172159
  Cofactors: Mg(2+)
  Evidence for the pathway: by sequence model

Pathway: L-valine biosynthesis (amino-acid biosynthesis) in Thermacetogenium phaeum (strain ATCC BAA-254 / DSM 26808 / PB).
